OSBPL10: pathway-derived functional interactions
Reactome functional interaction network. Organism: Homo sapiens.

OSBPL10 is acted on by [expression control] HNF4A.